Candidate Homo sapiens genes, from OCR of the figure and alias matching: NGEF, UCP2, ACLY, KRT34, AGR2, SREBF1, SREBF2, VWF, REEP2, JUND, PTMS, LIPE, EGR2, EGR1, MYLK, PIM3, ZFP36

Caption: Pathway analysis showed a strong role for early response genes and sterol regulatory elements. Lung epithelial cells from three patients with no known lung diseases underwent the following treatments: no treatment/vehicle control, pneumolysin (400 ng/mL) alone for 4 hours, simvastatin (1 μM) 24 hour treatment alone and both simvastatin (1 μM) 24 hour pretreatment and pneumolysin (400 ng/mL) for 4 hours. Iregulon cytoscape plugin was used to interrogate the proximal promoter (500 bp within the TSS) of statistically significant transcripts (p value adjusted for false discovery by Benjamini–Hochberg cutoff of 0.1 or less) upregulated in response to treatment as compared to no treatment. EGR1 (Early growth response gene 1), EGR2 (Early growth response gene 2), SREBP1 (Sterol regulatory element-binding transcription factor 1) and SREBP2 (Sterol regulatory element-binding transcription factor 2) were all found to have putative binding sites to all transcripts shown (pink nodes). Normalized mRNA-seq expression levels, averaged across all three patients, are shown via a pink to red gradient for all transcripts as fold change values, comparing treatment indicated to no treatment/vehicle controls.
Paper: Lipidome and Transcriptome Profiling of Pneumolysin Intoxication Identifies Networks Involved in Statin-Conferred Protection of Airway Epithelial Cells. Sarah Statt, et al. Sci Rep. 2015;5:10624. PMC4448502, Figure 4
Pathway figure: Pathway analysis showed a strong role for early response genes and sterol regulatory elements
